UMP(in) = UMP(out)
Rhea reaction RHEA:27926

Left side:
- UMP [uridine 5'-monophosphate(2−)] (inside): CHEBI:57865; formula C9H11N2O9P, charge -2; SMILES O=c1ccn([C@@H]2O[C@H](COP(=O)([O-])[O-])[C@@H](O)[C@H]2O)c(=O)[nH]1
Right side:
- UMP [uridine 5'-monophosphate(2−)] (outside): CHEBI:57865; formula C9H11N2O9P, charge -2; SMILES O=c1ccn([C@@H]2O[C@H](COP(=O)([O-])[O-])[C@@H](O)[C@H]2O)c(=O)[nH]1
Reaction SMILES (left to right): O=C1C=CN([C@@H]2O[C@H](COP(=O)([O-])[O-])[C@@H](O)[C@H]2O)C(=O)N1>>O=C1C=CN([C@@H]2O[C@H](COP(=O)([O-])[O-])[C@@H](O)[C@H]2O)C(=O)N1
Status: approved, transport across a membrane, chemically balanced.
